# SLC34A3
Organism: Homo sapiens
Identifier: Q8N130
Protein name: Sodium-dependent phosphate transport protein 2C

Regulation collected from pathway and interaction resources:
1. RARA (Retinoic acid receptor alpha) induces transcription of SLC34A3 [ExTRI, NTNU.Curated; PMID 20507281]
2. Transcription factors without a cited paper, each regulates transcription of SLC34A3: VDR [HOCOMOCO, KEGG, DoRothEA confidence C]

Intercellular roles and location: cell surface, intracellular, plasma membrane, receptor, transmembrane, transporter